SLC35D1 (Homo sapiens): relations recorded in Comparative Toxicogenomics Database
Gene-to-gene relations here were derived automatically, often by joining two papers through a shared chemical. They need not mean that one gene acts on the other.

SLC35D1 has its expression controlled by NOG [PMID 27188386].
SLC35D1 is affected by CGP 52608 [PMID 28238834]; Resveratrol [PMID 23557933]; Selenium [PMID 19244175]; Vitamin E [PMID 19244175]; acrylamide [PMID 32763439]; aflatoxin B1 [PMID 27153756]; all-trans-retinoic acid [PMID 33167477]; alpha phellandrene [PMID 25075043]; benzo[a]pyrene [PMID 27901495, 32234424]; bisphenol A [PMID 31601247]; cadmium atom [PMID 35301059]; carbamazepine [PMID 25979313]; cisplatin [PMID 27392435]; copper(II) sulfate [PMID 19549813]; cyclosporin A [PMID 20106945, 25562108]; dimethylarsinic acid [PMID 17720352]; disodium selenite [PMID 18175754]; dorsomorphin [PMID 27188386]; entinostat [PMID 27188386]; ethyl methanesulfonate [PMID 23649840]; formaldehyde [PMID 23649840]; methyl methanesulfonate [PMID 23649840]; methylmercury chloride [PMID 28001369]; paracetamol [PMID 21420995, 29067470]; perfluorononanoic acid [PMID 32588087].
SLC35D1 is affected by phenylmercury acetate [PMID 26272509, 27188386]; quercetin [PMID 21632981]; quinolin-8-ol [PMID 21632981]; testosterone enanthate [PMID 17440010]; trichostatin A [PMID 24935251]; valproic acid [PMID 19136453, 25979313, 28001369, 29154799]; zidovudine [PMID 24292225].
SLC35D1 is in a complex with RORA.